UMP biosynthesis via de novo pathway in Paracoccus denitrificans (strain Pd 1222)

Class: Pyrimidine metabolism

Sub-pathway: (S)-dihydroorotate from bicarbonate
Step 2 of 3: Aspartate carbamoyltransferase catalytic subunit, gene pyrB (Pden_2555), UniProt A1B548, EC 2.1.3.2
  carbamoyl phosphate + L-aspartate = N-carbamoyl-L-aspartate + phosphate + H(+) [RHEA:20013]
  Function: Catalyzes the condensation of carbamoyl phosphate and aspartate to form carbamoyl aspartate and inorganic phosphate, the committed step in the de novo pyrimidine nucleotide biosynthesis pathway.
  Evidence for the pathway: by sequence model
